chaf1b (ZFIN:ZDB-GENE-040426-1947)
Organism: Danio rerio
Type: Gene Ontology causal activity model

Annotated activities:
- chaf1b acts causally upstream of or within mitotic cell cycle [mutant phenotype: PMID 18156805]
- chaf1b acts causally upstream of or within retina development in camera-type eye [mutant phenotype: PMID 18156805]
- chaf1b acts causally upstream of or within embryonic organ development [mutant phenotype: PMID 18156805]